Kinase: PRKAA1 (protein kinase AMP-activated catalytic subunit alpha 1)
Organism: Homo sapiens
Source: PhosphoSitePlus kinase-substrate dataset
Notation: residue and position, then seven residues on each side, with modifiable residues in lower case

Substrates (121):
- ACACA (acetyl-CoA carboxylase alpha): S80 LHIRssMsGLHLVkQ (in vivo)
- ACACB (acetyl-CoA carboxylase beta): S222 PtMRPsMsGLHLVKR (in vivo)
- ACSS2 (acyl-CoA synthetase short chain family member 2): S659 PGLPKTRsGKIMRRV in AMP-binding_C (in vivo)
- ALDH2 (aldehyde dehydrogenase 2 family member): T356 GNPFDSktEQGPQVD in Aldedh (in vivo)
- AMOTL1 (angiomotin like 1): S793 SSLRPARsVPsIAAA in Angiomotin_C (in vivo and in vitro)
- ATG9A (autophagy related 9A): S761 QsIPRsAsYPCAAPR (in vivo and in vitro)
- BECN1 (beclin 1): S93 ARMMstEsANsFTLI (in vivo); T388 EEVEKGEtRFCLPYR in APG6 (in vivo and in vitro); S96 MstEsANsFTLIGEA (in vivo); S90 IPPARMMstEsANsF (in vivo)
- BRAF (B-Raf proto-oncogene, serine/threonine kinase): S729 PKIHRSAsEPsLNRA (in vivo and in vitro)
- BTRC (beta-transducin repeat containing E3 ubiquitin protein ligase): S82 SLRQTYNsCARLCLN (in vivo)
- CCAR2 (cell cycle and apoptosis regulator 2): S808 ALVsHNGsLINVGsL (in vivo and in vitro)
- CCNY (cyclin Y): S326 SARKRsAsADNLtLP (in vivo and in vitro)
- CD274 (CD274 molecule): S283 DTNsKkQsDtHLEEt (in vivo and in vitro); S195 EKLFNVtsTLRINTT in C2-set_2 (in vivo and in vitro)
- CDKN1B (cyclin dependent kinase inhibitor 1B): T198 PGLRRRQt_______ (in vitro)
- CFTR (CF transmembrane conductance regulator): S737 EPLERRLsLVPDSEQ in CFTR_R (in vitro); S768 LQARRRQsVLNLMtH in CFTR_R (in vitro); S813 DIYsRRLsQEtGLEI in CFTR_R (in vivo and in vitro)
- CGN (cingulin): S137 GKLLRsHsQAsLAGP (in vivo)
- CHKA (choline kinase alpha): S279 kKLHKLLsYNLPLEL in Choline_kinase (in vivo)
- CSNK1E (casein kinase 1 epsilon): S389 rGAPANVsssDLtGR (in vitro); S389 rGAPANVsssDLtGR (in vivo, mouse kinase)
- CTBP1 (C-terminal binding protein 1): S158 REGTRVQsVEQIREV in 2-Hacid_dh_C; 2-Hacid_dh (in vitro)
- CTTN (cortactin): T401 QARAKtQtPPVsPAP (in vivo and in vitro)
- DBI (diazepam binding inhibitor, acyl-CoA binding protein): S21 RHLkTkPsDEEMLFI (in vivo and in vitro)
- DDIT3 (DNA damage inducible transcript 3): S30 EDLQEVLssDENGGT (in vivo and in vitro)
- DNM1L (dynamin 1L): S637 VPVARKLsAREQRDC (in vivo)
- DNMT1 (DNA methyltransferase 1): S730 DNIPEMPsPKKMHQG (in vivo and in vitro)
- EEF2K (eukaryotic elongation factor 2 kinase): S398 DsLPssPssAtPHSQ (in vivo and in vitro)
- EGFR (epidermal growth factor receptor): T892 SILHRIytHQSDVWS in PK_Tyr_Ser-Thr (in vitro)
- EGLN1 (egl-9 family hypoxia inducible factor 1): S61 HKLVCQGsEGALGHG (in vivo and in vitro); S136 AAAGGQGsAVAAEAE (in vivo and in vitro)
- EIF2AK3 (eukaryotic translation initiation factor 2 alpha kinase 3): S715 HIEIIAPsPQRsRSF (in vitro); S856 SEATLsIsPPRPTTL (in vitro)
- EP300 (EP300 lysine acetyltransferase): S89 SELLRSGsSPNLNMG (in vivo and in vitro)
- EPM2A (EPM2A glucan phosphatase, laforin): S25 PELLVVGsRPELGRW in CBM_20 (in vivo and in vitro)
- ERBB2 (erb-b2 receptor tyrosine kinase 2): T900 SILRRRFtHQSDVWS in PK_Tyr_Ser-Thr (in vitro)
- EXO1 (exonuclease 1): S746 PGLYkSSsADsLStT (in vitro); S746 PGLYkSSsADsLStT (in vivo, mouse kinase)
- EZH2 (enhancer of zeste 2 polycomb repressive complex 2 subunit): T311 NtYkRKNtETALDNk (in vivo and in vitro)
- FANCA (FA complementation group A): S347 VQMQREWsFARtHPL in Fanconi_A_N (in vitro)
- FH (fumarate hydratase): S75 yGAQTVRsTMNFkIG in Lyase_1 (in vivo and in vitro)
- FOXO1 (forkhead box O1): T649 PHSVKTttHsWVsG_ (in vivo and in vitro); S22 EPLPRPRsCtWPLPR (in vitro)
- FOXO3 (forkhead box O3): S626 SLECDMEsIIRSELM in FOXO-TAD (in vivo and in vitro); S555 RALsNsVsNMGLSES (in vivo and in vitro); T179 SSPDKRLtLSQIyEW in Forkhead (in vivo and in vitro); S588 QTLSDSLsGSSLYST (in vivo and in vitro); S30 EPQsRPRsCtWPLQR (in vitro); S413 GLMQRSSsFPYTTKG (in vivo and in vitro); S399 DNItLPPsQPsPTGG (in vivo and in vitro)
- GAPDH (glyceraldehyde-3-phosphate dehydrogenase): S122 GAkRVIIsAPsADAP (in vitro)
- GAPVD1 (GTPase activating protein and VPS9 domains 1): S902 ErLVRsRssDIVSsV (in vivo)
- GBF1 (golgi brefeldin A resistant guanine nucleotide exchange factor 1): T1337 GKIHRsAtDADVVNs (in vivo and in vitro)
- GFPT1 (glutamine--fructose-6-phosphate transaminase 1): S243 CNLsRVDsttCLFPV (in vivo and in vitro); S261 CNLsRVDsttCLFPV (in vitro)
- GLI1 (GLI family zinc finger 1): S408 GPLPRAPsISTVEPk (in vivo and in vitro)
- GSDME (gasdermin E): T6 __MFAkAtRNFLREV in Gasdermin (in vivo and in vitro)
- GSR (glutathione-disulfide reductase): T507 TkADFDNtVAIHPts in Pyr_redox_dim (in vivo)
- H2BC3 (H2B clustered histone 3): S36 RKRsRkEsysIyVyk in Histone (in vitro, mouse kinase)
- HAT1 (histone acetyltransferase 1): S190 MWFIETAsFIDVDDE (in vivo and in vitro)
- HDAC5 (histone deacetylase 5): S498 RPLSRtQsSPLPQsP (in vivo and in vitro); S259 FPLRkTAsEPNLKVR (in vivo and in vitro)
- HIPK2 (homeodomain interacting protein kinase 2): S121 LMRRStVsLLDTYQK (in vitro); T119 HNLMRRStVsLLDTY (in vitro); T1114 APAALGStGTVAHLV (in vitro)
- HNF4A (hepatocyte nuclear factor 4 alpha): S313 GkIkRLRsQVQVsLE in Hormone_recep (in vivo); S313 GkIkRLRsQVQVsLE in Hormone_recep (in vitro, rat kinase)
- HSF1 (heat shock transcription factor 1): S121 NIkRkVtsVSTLksE (in vivo and in vitro)
- INSIG1 (insulin induced gene 1): T222 ItIAFLAtLITQFLV in TM; INSIG (in vivo)
- IRS1 (insulin receptor substrate 1): S794 QHLRLSTsSGRLLyA (in vivo)
- JAK1 (Janus kinase 1): S518 GSDRsFPsLGDLMsH (in vitro); S515 SLHGSDRsFPsLGDL (in vitro)
- KCNA5 (potassium voltage-gated channel subfamily A member 5): S592 KCNVKAKsNVDLRRS (in vivo and in vitro); S559 VQRKVsGsRGSFCKA (in vivo and in vitro)
- KIF4A (kinesin family member 4A): S801 KLRRRtFsLTEVRGQ (in vivo and in vitro)
- KLC1 (kinesin light chain 1): S521 ENMEkRRsREsLNVD (in vitro)
- KLC2 (kinesin light chain 2): S545 GsLRRsGsFGKLRDA (in vitro); S582 PRMKRAssLNFLNKs (in vitro)
- KPNA2 (karyopherin subunit alpha 2): S105 QAARkLLsREkQPPI (in vivo and in vitro)
- LIPE (lipase E, hormone sensitive type): S855 EPMRRsVsEAALAQP (in vivo and in vitro)
- MAPT (microtubule associated protein tau): T231 KKVAVVRtPPKsPss (in vitro); S214 GsRsRtPsLPtPPtR (in vitro); S356 rVQskIGsLDNItHV in Tubulin-binding (in vitro); S396 GAEIVyKsPVVsGDt (in vitro); S262 NVKskIGstENLkHQ in Tubulin-binding (in vitro); S422 GsIDMVDsPQLAtLA (in vitro)
- MCU (mitochondrial calcium uniporter): S57 TVHQRIAsWQNLGAV (in vivo and in vitro)
- MDM4 (MDM4 regulator of p53): S342 SkLTHSLsTSDITAI (in vitro, rat kinase)
- MKNK1 (MAPK interacting serine/threonine kinase 1): S353 QVLQRNSsTMDLTLF (in vivo and in vitro)
- NAMPT (nicotinamide phosphoribosyltransferase): S314 PLIIRPDsGNPLDTV in NAPRTase (in vivo and in vitro)
- NEDD4L (NEDD4 like E3 ubiquitin protein ligase): S795 VDLKPNGsEIMVTNE in HECT (in vivo)
- NET1 (neuroepithelial cell transforming 1): S100 RPLARVTsLANLIsP (in vivo)
- NFE2L2 (NFE2 like bZIP transcription factor 2): S374 GDtLLGLsDsEVEEL (in vivo and in vitro); S408 GDMVQPLsPSQGQST (in vivo and in vitro); S433 PEKELPVsPGHrktP (in vivo and in vitro)
- NOS3 (nitric oxide synthase 3): S1177 TSRIRtQsFsLQERQ (in vivo); S633 WRRKRKEssNtDsAG in Flavodoxin_1 (in vivo)
- NUCLEOLIN (nucleolin multifunctional protein): S328 PELktGIsDVFAkND in RRM_1 (in vivo and in vitro)
- PAQR3 (progestin and adipoQ receptor family member 3): T32 PRGIRLYtyEQIPGS (in vivo and in vitro)
- PARP1 (poly(ADP-ribose) polymerase 1): S177 LGFRPEYsAsQLkGF in zf-PARP (in vitro)
- PDHA1 (pyruvate dehydrogenase E1 subunit alpha 1): S314 IQEVRSksDPIMLLk in E1_dh (in vivo and in vitro); S295 RyHGHsMsDPGVsyR in E1_dh (in vivo and in vitro)
- PFKFB2 (6-phosphofructo-2-kinase/fructose-2,6-biphosphatase 2): S466 PVRMRRNsFtPLssS (in vitro)
- PFKFB3 (6-phosphofructo-2-kinase/fructose-2,6-biphosphatase 3): S461 NPLMRRNsVtPLAsP (in vivo and in vitro); S461 NPLMRRNsVtPLAsP (in vitro, rat kinase)
- PIAS1 (protein inhibitor of activated STAT 1): S510 sPVsRtPsLPAVDTS (in vivo)
- POU2F1 (POU class 2 homeobox 1): S335 RFEALNLsFKNMCKL in Pou (in vitro)
- PPP1R12C (protein phosphatase 1 regulatory subunit 12C): S452 AGLQRsAsssWLEGt (in vivo)
- PPP1R3C (protein phosphatase 1 regulatory subunit 3C): S293 LEStIFGsPRLASGL (in vivo); S33 MRLCLAHsPPVKSFL (in vivo)
- PPP2R5C (protein phosphatase 2 regulatory subunit B'gamma): S298 KYWPKTHsPKEVMFL in B56 (in vitro); S336 RQLAkCVsSPHFQVA in B56 (in vitro)
- PRKAA1 (protein kinase AMP-activated catalytic subunit alpha 1): S494 GtAtPQRsGsVsNyR in AdenylateSensor (in vitro); T388 EtPRARHtLDELNPQ (in vitro); S486 DEItEAksGtAtPQR in AdenylateSensor (in vitro); S496 AtPQRsGsVsNyRSC in AdenylateSensor (in vitro); T183 sDGEFLRtsCGsPNy in Pkinase (in vivo and in vitro); S360 LAtsPPDsFLDDHHL (in vitro)
- PRKAB1 (protein kinase AMP-activated non-catalytic subunit beta 1): S108 skLPLTRsHNNFVAI in AMPK1_CBM (in vitro); S174 MVDsQKCsDVsELss (in vitro); T158 NIIQVKktDFEVFDA in AMPK1_CBM (in vitro); T80 APAQARPtVFRWTGG in AMPK1_CBM (in vitro); S177 sQKCsDVsELsssPP (in vitro); S24 HKtPRRDssGGtKDG (in vitro); T148 IVTsQLGtVNNIIQV in AMPK1_CBM (in vitro)
- PRKN (parkin RBR E3 ubiquitin protein ligase): S9 IVFVRFNssHGFPVE in ubiquitin (in vivo and in vitro)
- PRPS1 (phosphoribosyl pyrophosphate synthetase 1): S180 GGAkRVTsIADrLNV (in vivo and in vitro)
- PRPS2 (phosphoribosyl pyrophosphate synthetase 2): S180 GGAkRVTsIADrLNV (in vivo and in vitro)
- PTS (6-pyruvoyltetrahydropterin synthase): T58 HNYKVVVtVHGEIDP in PTPS (in vivo and in vitro)
- RACK1 (receptor for activated C kinase 1): T50 WkLtrDEtNyGIPQR (in vivo and in vitro)
- RAF1 (Raf-1 proto-oncogene, serine/threonine kinase): S621 PKINRsAsEPsLHRA (in vitro, mouse kinase); S259 sQRQRststPNVHMV (in vitro, mouse kinase)
- RASAL2 (RAS protein activator like 2): S351 TLFARTTsKTKADNI in C2 (in vivo and in vitro)
- RBBP7 (RB binding protein 7, chromatin remodeling factor): S314 LkLHTFEsHkDEIFQ in WD40 (in vivo and in vitro)
- RPTOR (regulatory associated protein of MTOR complex 1): S792 DKMRRAssYSsLNSL (in vivo and in vitro); S722 PrLrsVssyGNIRAV (in vivo)
- RRN3 (RNA polymerase I transcription factor RRN3): S635 DTHFRsPssSVGsPP (in vivo and in vitro)
- RUNX2 (RUNX family transcription factor 2): S118 AELVRTDsPNFLCSV in Runt (in vivo and in vitro)
- SCFD1 (sec1 family domain containing 1): S316 PKRKNKksYDLTPVD in Sec1 (in vivo and in vitro); S303 EssGVENsPAGARPK in Sec1 (in vivo and in vitro)
- SCN5A (sodium voltage-gated channel alpha subunit 5): T101 IVLNKGKtIFRFSAT (in vivo and in vitro)
- SIRT1 (sirtuin 1): T344 GkLLRNYtQNIDTLE in SIR2 (in vitro)
- SIRT2 (sirtuin 2): T101 PDFRSPStGLyDNLE in SIR2 (in vivo)
- SIRT7 (sirtuin 7): T153 TLTHMSItRLHEQKL in SIR2 (in vivo and in vitro)
- SKP2 (S-phase kinase associated protein 2): S256 QTLLSSCsRLDELNL (in vivo and in vitro)
- SLC12A1 (solute carrier family 12 member 1): S130 GPKVNRPsLLEIHEQ in AA_permease_N (in vivo)
- SLC12A2 (solute carrier family 12 member 2): S77 RPLGPtPsQsRFQVD (in vivo and in vitro); S242 GEkLLRPsLAELHDE in AA_permease_N (in vivo and in vitro); S77 RPLGPtPsQsRFQVD (in vitro, rat kinase)
- SMPD3 (sphingomyelin phosphodiesterase 3): S209 GsIKRTAsVEyKGDG (in vivo)
- SNX17 (sorting nexin 17): S437 VkLSskLsAVsLRGI (in vivo)
- SQSTM1 (sequestosome 1): S294 ssCCsDPskPGGNVE (in vitro)
- SREBF1 (sterol regulatory element binding transcription factor 1): S372 TAVHKSKsLKDLVSA (in vivo and in vitro)
- SRSF1 (serine and arginine rich splicing factor 1): S133 SGLPPSGsWQDLkDH in RRM_1 (in vivo)
- STBD1 (starch binding domain 1): S175 CFAEKLPssNLLKNR (in vivo)
- STIM1 (stromal interaction molecule 1): S521 RDLtHsDsEssLHMs (in vitro); S257 GLHRAEQsLHDLQER (in vitro)
- SYK (spleen associated tyrosine kinase): S178 GKISREEsEQIVLIG in SH2 (in vivo)
- TBC1D1 (TBC1 domain family member 1): T596 AFRRRANtLsHFPIE (in vitro); S237 RPMRKsFsQPGLRSL (in vivo and in vitro)
- TET2 (tet methylcytosine dioxygenase 2): S99 GGIKRtVsEPsLSGL (in vivo and in vitro)
- TNNI3 (troponin I3, cardiac type): S23 PAPIRRRssNyRAyA in Troponin-I_N (in vitro); S150 tLRrVrIsADAMMQA in Troponin (in vivo and in vitro); S24 APIRRRssNyRAyAt in Troponin-I_N (in vitro)
- TP53 (tumor protein p53): T18 EPPLsQEtFsDLWkL in P53_TAD (in vitro); S20 PLsQEtFsDLWkLLP in P53_TAD (in vitro)
- TP53BP1 (tumor protein p53 binding protein 1): S1317 SSLHRtssGtsLSAM (in vivo)
- TP73 (tumor protein p73): S426 GGMNKLPsVNQLVGQ (in vivo and in vitro)
- TSC2 (TSC complex subunit 2): S1387 QPLsKssssPELQtL (in vivo and in vitro)
- TXNIP (thioredoxin interacting protein): S308 GLssRTssMASRTsS (in vitro)
- ULK1 (unc-51 like autophagy activating kinase 1): S638 FDFPKtPssQNLLAL (in vivo); S556 GLGCRLHsAPNLsDL (in vivo); S317 SHLASPPsLGEMQQL (in vivo)
- USP10 (ubiquitin specific peptidase 10): S76 DtLPRtPsySISstL (in vivo and in vitro)
- VASP (vasodilator stimulated phosphoprotein): T278 LARRRKAtQVGEktP (in vitro)
- YAP1 (Yes1 associated transcriptional regulator): S61 IVHVRGDsEtDLEAL (in vivo and in vitro); S94 RLRkLPDsFFkPPEP (in vivo and in vitro)
- ZDHHC13 (zDHHC palmitoyltransferase 13): S208 FLLKFNPsLNVVDkI (in vivo and in vitro)
- ZNF692 (zinc finger protein 692): S470 VAAHRSKsHPALLLA (in vitro)
